Reaction: urea = cyanamide + H2O
Mass and charge balanced.

The same reaction in each source database:
- KEGG: Urea <=> Cyanamide + H2O
- MetaCyc: urea = H2O + cyanamide
- Rhea: urea = cyanamide + H2O
- SABIO-RK: Urea = H2O + Cyanamide
- ModelSEED: Urea = H2O + Cyanamide
- VMH: Urea => Water + Cyanamide

Names: urea hydro-lyase (cyanamide-forming); R00778; Urea hydro-lyase; cyanamide hydratase; urea hydro-lyase
EC numbers: 4.2.1.69 (cyanamide hydratase)
Source identifiers: KEGG R00778, MetaCyc CYANAMIDE-HYDRATASE-RXN, Rhea 23056, SABIO-RK 1129, ModelSEED rxn00564, VMH UREAHL
MetaNetX MNXR106683
